MNXR105531: Amino Acid-Polyamine-Organocation (APC)

Reaction: L-glutamine (MNXM37) [side 1] + L-phenylalanine (MNXM741664) [side 2] = L-glutamine (MNXM37) [side 2] + L-phenylalanine (MNXM741664) [side 1]
Mass and charge balanced. Transport between compartments.
Compounds:
- L-glutamine (MNXM37; chebi:58359), C5H10N2O3, charge 0, SMILES NC(=O)CC[C@H]([NH3+])C(=O)[O-]
- L-phenylalanine (MNXM741664; chebi:58095), C9H11NO2, charge 0, SMILES [NH3+][C@@H](CC1=CC=CC=C1)C(=O)[O-]
EC numbers: 2.A.3.8.1

The same reaction in each source database:
- BiGG r1575 (Amino Acid-Polyamine-Organocation (APC)): L-Glutamine [cytosol] + L-Phenylalanine [extracellular] = L-Phenylalanine [cytosol] + L-Glutamine [extracellular]
- Rhea 71027: L-glutamine(in) + L-phenylalanine(out) = L-glutamine(out) + L-phenylalanine(in)
- VMH r1575: L-glutamine [extracellular] + L-phenylalanine [cytosol] => L-glutamine [cytosol] + L-phenylalanine [extracellular]
